Cefamandole (USAN/INN)
KEGG drug D02344

[Properties]
  Formula: C18H18N6O5S2
  Exact mass: 462.0780
  Mol weight: 462.51

[Efficacy]
  Antibacterial, Cell wall biosynthesis inhibitor

[Targets]
  penicillin binding protein

[Pathways of the targets]
  Peptidoglycan biosynthesis (ko00550)

[Interactions]
  Drug interaction

[Class]
  Antibacterial
  DG01710  beta-Lactam antibiotic
  DG01714  Cephalosporin skeleton group
  DG01488  Cephem
  DG01775  Second-generation cephalosporin

[Classification]
  Anatomical Therapeutic Chemical (ATC) classification > J ANTIINFECTIVES FOR SYSTEMIC USE > J01 ANTIBACTERIALS FOR SYSTEMIC USE > J01D OTHER BETA-LACTAM ANTIBACTERIALS > J01DC Second-generation cephalosporins > J01DC03 Cefamandole
  Drug groups > Antibacterial > DG01710  beta-Lactam antibiotic > DG01714  Cephalosporin skeleton group > DG01488  Cephem > DG00559  Cefamandole
  Drug groups > Antibacterial > DG01775  Second-generation cephalosporin > DG00559  Cefamandole
  Antimicrobials > Antibacterials > Cell wall biosynthesis inhibitor, beta-lactam > Second-generation cephalosporin

[Comment]
  Same as: C06879
  ATC code: J01DC03
  Chemical structure group: DG00559

[Cross-references]
  CAS: 34444-01-4
  PubChem: 7849403
  PDB-CCD: SMX[PDBj]
  LigandBox: D02344
  NIKKAJI: J17.432G
